RNF39 (ring finger protein 39)
Signalling relations curated in SPIKE. Organism: Homo sapiens.

Interacts with: RPS27A (IP) [PMID 17719541]